Hexadecyltrimethylammonium Chloride degradation pathway (EAWAG Biocatalysis/Biodegradation Database)

Hexadecyltrimethylammonium (hta) chloride is a quaternary ammonium salt that is widely used in consumer products. This synthetic organic chemical is an active ingredient for hair conditioner, anti-static agents, detergent sanitizer, and performs as a disinfection agent. It is present in wastewaters and usually biodegraded and adsorbed in wasterwater treatment plants, but small amounts will enter natural ecosystems.
Pseudomonas sp. B1 metabolizes hexadecyltrimethylammonium chloride with NAD(P)H and oxygen to yield hexadecanal and trimethylamine. Hexadecanal can be converted directly into hexadecanoyl-CoA by hexadecanal dehydrogenase, or can be oxidized to hexadecanoate before conversion into hexadecanoyl-CoA (van Ginkel et al., 1992). Both routes lead into common intermediary metabolism. The other initial product, trimethylamine, is degraded by Pseudomonas 3A2, Pseudomonas aminovorans, and Hyphomicrobium vulgare. It can also degrade in two branches: it may go through subsequent demethylations to liberate formaldehyde (Shi et al., 2005) or be oxidized to trimethylamine N-oxide before demethylation (Large et al., 1972).
The following is a text-format hexadecyltrimethylammonium chloride pathway map. Organisms which can initiate the pathway are given. Follow the links for more information on compounds or reactions.
Organisms known to start this pathway: Pseudomonas sp. B1.

Reactions in order from the starting compound:
1. hexadecyltrimethylammonium chloride monooxygenase (EC 1.13.12.-): Hexadecyltrimethylammonium chloride + NAD(P)H + H+ + O2 => Hexadecanal + Trimethylamine + NAD(P)+ + H2O; rule bt0063: Methylammonium derivative to Trimethylamine + Aldehyde or Ketone; reference: van Ginkel CG, van Dijk JB, Kroon AG. Appl Environ Microbiol (1992) 58(9): 3083-7.
2. hexadecanal dehydrogenase (EC 1.2.1.42): Hexadecanal + CoA + NAD+ => Hexadecanoyl-CoA + NADH + H+; rule bt0003: Aldehyde to Carboxylate.
3. long-chain-aldehyde dehydrogenase (EC 1.2.1.48): Hexadecanal + NAD+ + H2O => Hexadecanoate + NADH + H+; rule bt0003: Aldehyde to Carboxylate; reference: van Ginkel CG, van Dijk JB, Kroon AG. Appl Environ Microbiol (1992) 58(9): 3083-7.
4. trimethylamine dehydrogenase (EC 1.5.8.2): Trimethylamine + H2O + FAD => Formaldehyde + Dimethylamine + FADH2; rule bt0063: tertiary Amine to secondary Amine + Aldehyde or Ketone; reference: Shi W, Mersfelder J, Hille R. J Biol Chem (2005) 280(21): 20239-46.
5. trimethylamine monooxygenase (EC 1.14.13.-): Trimethylamine + NADH + H+ + O2 => Trimethylamine N-oxide + NAD+ + H2O; reference: Large PJ, Boulton CA, Crabbe MJ. Biochem J (1972) 128(4): 137P-138P.
6. acyl-CoA synthetase (EC 6.2.1.3): Hexadecanoate + ATP + CoA => Hexadecanoyl-CoA + AMP; reference: van Ginkel CG, van Dijk JB, Kroon AG. Appl Environ Microbiol (1992) 58(9): 3083-7.
7. dimethylamine dehydrogenase (EC 1.5.8.1): Dimethylamine + H2O + FAD => Methylamine + Formaldehyde + FADH2; rule bt0063: secondary Amine to Amine + Aldehyde or Ketone; reference: Steenkamp DJ, Beinert H. Biochem J (1982) 207(2): 241-52.
8. trimethylamine N-oxide demethylase (EC 4.1.2.32): Trimethylamine N-oxide => Dimethylamine + Formaldehyde; rule bt0408: tri-substituted Amine N-oxide to tertiary Amine; rule bt0063: primary Amine to Aldehyde or Ketone; reference: Lin JK, Hurng DC. Food Chem Toxicol (1989) 27(9): 613-8.

Text map:
                  Graphic (4k)                           |                            Graphic (5k)

                                        Hexadecyltrimethylammonium chloride
                                                 Pseudomonas sp. B1
                                                         |
                                                         |
                                                         | hexadecyltrimethyl-
                                                         | ammonium chloride
                                                         | monooxygenase
                                                         |
                                                         |
                                          +--------------+--------------+
                                          |                             |
 long-chain-                              |                             |
 aldehyde                                 V                             V
 dehydrogenase +---------------------Hexadecanal                  Trimethylamine-------------------------+
               |                          |  		                |                                |
               |                          |	                        |                                |trimethylamine
         Hexadecanoate        hexadecanal |                             |                                |monooxygenase
               |            dehydrogenase | 	         	        |                                |
               |                          |                             |	                         |
               |                          |                             | trimethylamine      Trimethylamine N-oxide
 palmitoyl-CoA |                   	  V	                        | dehydrogenase                  |
      synthase +------------------>Hexadecanoyl-CoA                     |                                |
                                          |	                        |           	                 | trimethylamine
                                          |                             |   		                 | N-oxide
                                          |	                        |                                | demethylase
                                          |                             V	                         |
                                          |                Formaldehyde + Dimethylamine<-----------------+
                                          |                    	               |
                                          V                                    |
                                     Intermediary                              |
                                      Metabolism                               | dimethylamine
                                        (KEGG)                                 | dehydrogenase
                                                                               |
                                                                               |
                                                                               |
                                                                               V
                       		              			  Formaldehyde + Methylamine
                	                                                              |
                                                                                      |
                                                                                      |
			                                                              | methylamine
                                                                                      | dehydrogenase
						                                      |
                                                                                      |
                                                                                      |
					                                              V
                                                                                 Formaldehyde
                                                                                      |
                                                                                      |
                                                                                      v
                                                                                    to the
                                                                              C1 Metabolic Cycle